EC 2.1.1.209: 23S rRNA (guanine(2535)-N(1))-methyltransferase

Reaction catalysed:
- guanosine(2535) in 23S rRNA + S-adenosyl-L-methionine = N(1)-methylguanosine(2535) in 23S rRNA + S-adenosyl-L-homocysteine + H(+)
Comments:
- Streptomyces viridochromogenes produces the antibiotic avilamycin A which binds to the 50S ribosomal subunit to inhibit protein synthesis.
- To protect itself from the antibiotic, Streptomyces viridochromogenes utilizes two methyltransferases, 23S rRNA (guanine(2535)-N(1))-methyltransferase and EC 2.1.1.208 whose actions confer avilamycin resistance to the RNA.
Class: Transferases (EC 2.-.-.-) > Transferring one-carbon groups (EC 2.1.-.-) > Methyltransferases (EC 2.1.1.-)
Rhea reactions: guanosine(2535) in 23S rRNA + S-adenosyl-L-methionine = N(1)-methylguanosine(2535) in 23S rRNA + S-adenosyl-L-homocysteine + H(+) (RHEA:43096)

Swiss-Prot proteins (1 in 1 organisms):
- Streptomyces viridochromogenes: aviRa (Q9F5K5)
